Pyruvate catabolic process 1 (Mouse)
GO-CAM causal activity model. Organism: Mus musculus.
Gene products: Ldha, Ldhb, Ldhc, Pkm, Slc16a1, Slc16a3

Activities:
1. L-lactate dehydrogenase (NAD+) activity, enabled by Ldha [direct assay, mutant phenotype: PMID 21041631, PMID 7534515, PMID 8224816]
   occurs in: cytosol [PMID 17572440]
   part of: pyruvate catabolic process [PMID 21041631, PMID 8224816]
   provides input for step 6 (Slc16a1 lactate transmembrane transporter activity); step 5 (Slc16a3 lactate transmembrane transporter activity)
2. L-lactate dehydrogenase (NAD+) activity, enabled by Ldhb [direct assay: PMID 16582413]
   occurs in: cytosol [PMID 17572440]
   part of: pyruvate catabolic process
   provides input for step 6 (Slc16a1 lactate transmembrane transporter activity); step 5 (Slc16a3 lactate transmembrane transporter activity)
3. pyruvate kinase activity, enabled by Pkm [direct assay: PMID 7262549]
   part of: glycolytic process [PMID 7262549]
   provides input for step 4 (Ldhc L-lactate dehydrogenase (NAD+) activity)
4. L-lactate dehydrogenase (NAD+) activity, enabled by Ldhc [mutant phenotype: PMID 18367675]
   occurs in: cytosol [PMID 16582413]
   part of: pyruvate catabolic process [PMID 21565994]
   provides input for step 6 (Slc16a1 lactate transmembrane transporter activity); step 5 (Slc16a3 lactate transmembrane transporter activity)
5. lactate transmembrane transporter activity, enabled by Slc16a3 [mutant phenotype: PMID 31837519]
   ends in: extracellular region
   occurs in: plasma membrane [PMID 18385447, PMID 31837519]
   part of: pyruvate catabolic process [PMID 31837519]
   starts from: cytosol
6. lactate transmembrane transporter activity, enabled by Slc16a1 [mutant phenotype: PMID 29026134]
   ends in: extracellular region
   occurs in: plasma membrane [PMID 15037112, PMID 29026134, PMID 31837519]
   part of: pyruvate catabolic process [PMID 29026134]
   starts from: cytosol